Candidate Homo sapiens genes, from OCR of the figure and alias matching: TGFBR2, TGFBR1, 100187907

Caption: Potential therapeutic targets of the TGF-β signaling pathway
Paper: Medicinal Chemistry Strategies in Targeting TGF-βR1 Kinase Domain: Unveiling Insights into Inhibitor Structure–Activity Relationship (SAR). Nusaiba A. Babiker, et al. Pharmaceuticals (Basel). 2025 May;18(5). PMC12114876, F2
Pathway figure: Medicinal Chemistry Strategies in Targeting TGFBR1 Kinase Domain: Unveiling Insights into Inhibitor Structure–Activity Relationship (SAR)
